Relations of Homo sapiens TEX101 in Comparative Toxicogenomics Database, through Pathway Commons

TEX101 is affected by 2-palmitoylglycerol [PMID 37199045]; Resveratrol [PMID 23557933]; benzo[a]pyrene [PMID 27901495]; bis(2-ethylhexyl) phthalate [PMID 31163220]; cisplatin [PMID 27392435]; nickel atom [PMID 25583101]; paracetamol [PMID 26690555]; valproic acid [PMID 29154799].